MetaCyc pathway class: Pyrrolizidine Alkaloid Biosynthesis

ModelSEED biochemistry holds 1 reactions in this class.

Broader classes: Alkaloid Biosynthesis; Nitrogen-Containing Secondary Compound Biosynthesis; Secondary Metabolite Biosynthesis

Reactions placed directly in the class:
rxn05101 | senecionine,NADPH:oxygen oxidoreductase (N-oxide-forming) | NADPH + O2 + H+ + Senecionine => H2O + NADP + Senecionine N-oxide | EC 1.14.13.101